Causal activity model. Organism: Mus musculus.

1. activity of Gmnc [PMID 26933123]
   is causally upstream of or within multicellular organism growth [PMID 26933123]
2. activity of Gmnc [PMID 26933123]
   is causally upstream of or within cerebrospinal fluid circulation [PMID 26933123]
3. activity of Gmnc [PMID 26933123]
   is causally upstream of or within single fertilization [PMID 26933123]
4. activity of Gmnc [PMID 26933123]
   is causally upstream of or within step 5 (multi-ciliated epithelial cell differentiation) [PMID 26933123]
5. multi-ciliated epithelial cell differentiation
   occurs in: brain [PMID 26933123]
6. activity of Gmnc [PMID 26933123]
   is causally upstream of or within step 7 (multi-ciliated epithelial cell differentiation) [PMID 26933123]
7. multi-ciliated epithelial cell differentiation
   occurs in: respiratory tract [PMID 26933123]
8. activity of Gmnc [PMID 26933123]
   is causally upstream of or within step 9 (multi-ciliated epithelial cell differentiation) [PMID 26933123]
9. multi-ciliated epithelial cell differentiation
   occurs in: germline ring canal [PMID 26933123]

Gene products: Gmnc

Model: Gmnc mouse PMID:26933123